Fatty acid metabolism in Xenopus tropicalis (Western clawed frog) (Silurana tropicalis)

Class: Lipid metabolism

Member: N-fatty-acyl-amino acid synthase/hydrolase PM20D1, gene pm20d1, UniProt Q08BT9, EC 3.5.1.114, 3.5.1.14
  an N-acyl-L-amino acid + H2O <=> an L-alpha-amino acid + a carboxylate [RHEA:15565]
  an N-acyl-aromatic L-alpha-amino acid + H2O <=> an aromatic L-alpha-amino acid + a carboxylate [RHEA:54184]
  N-(5Z,8Z,11Z,14Z)-eicosatetraenoyl-glycine + H2O <=> (5Z,8Z,11Z,14Z)-eicosatetraenoate + glycine [RHEA:64108]
  N-hexadecanoyl-L-phenylalanine + H2O => hexadecanoate + L-phenylalanine [RHEA:64124]
  N-octadecanoyl-L-phenylalanine + H2O => octadecanoate + L-phenylalanine [RHEA:64128]
  N-(4Z,7Z,10Z,13Z,16Z,19Z-docosahexaenoyl)-L-phenylalanine + H2O => (4Z,7Z,10Z,13Z,16Z,19Z)-docosahexaenoate + L-phenylalanine [RHEA:64132]
  N-(9Z-octadecenoyl)-L-asparagine + H2O => L-asparagine + (9Z)-octadecenoate [RHEA:64136]
  N-(9Z-octadecenoyl)glycine + H2O => (9Z)-octadecenoate + glycine [RHEA:51316]
  N-(9Z-octadecenoyl)-L-lysine + H2O => L-lysine + (9Z)-octadecenoate [RHEA:64192]
  N-(9Z-octadecenoyl)-L-methionine + H2O => (9Z)-octadecenoate + L-methionine [RHEA:64144]
  N-(9Z-octadecenoyl)-L-serine + H2O => L-serine + (9Z)-octadecenoate [RHEA:51352]
  N-(9Z-octadecenoyl)-L-tryptophan + H2O => L-tryptophan + (9Z)-octadecenoate [RHEA:64176]
  N-(9Z-octadecenoyl)-L-tyrosine + H2O => L-tyrosine + (9Z)-octadecenoate [RHEA:64184]
  N-(9Z-octadecenoyl)-L-glutamine + H2O => L-glutamine + (9Z)-octadecenoate [RHEA:51356]
  N-(5Z,8Z,11Z,14Z-eicosatetraenoyl)-L-serine + H2O <=> (5Z,8Z,11Z,14Z)-eicosatetraenoate + L-serine [RHEA:64116]
  (5Z,8Z,11Z,14Z)-eicosatetraenoate + L-phenylalanine <=> N-(5Z,8Z,11Z,14Z-eicosatetraenoyl)-L-phenylalanine + H2O [RHEA:51312]
  N-(9Z-octadecenoyl)-L-leucine + H2O <=> L-leucine + (9Z)-octadecenoate [RHEA:51360]
  L-phenylalanine + (9Z)-octadecenoate <=> N-(9Z-octadecenoyl)-L-phenylalanine + H2O [RHEA:51300]
  Regulation: Lipoproteins are powerful coactivators of PM20D1 activity in vitro and NAA biosynthesis in vivo.
  Location: Secreted
  Evidence for the pathway: by similarity
